HLF (HLF transcription factor, PAR bZIP family member)
Homo sapiens, TRRUST v2

Content: regulatory links found by sentence-based text mining and checked by hand

Activated targets (1):
- DBP (D-box binding PAR bZIP transcription factor): PMID 9571207

Repressed targets (1):
- RUNX1 (RUNX family transcription factor 1): PMID 11486032
